Pathogenesis of HMGB1 in vitiligo
HMGB1: new biomarker and therapeutic target of autoimmune and autoinflammatory skin diseases. Jinrong Fan, et al. Front Immunol. 2025;16(NA). PMC12040678, F2

Pathogenesis of HMGB1 in vitiligo. Stimulated melanocytes (MCs) exhibit activation of the nuclear factor-κB (NF-κB) and JAK signalling pathways, both of which facilitate the nuclear translocation and subsequent release of HMGB1. Extracellular HMGB1 can bind to the receptor for advanced glycation end products (RAGE) on melanocytes, thereby activating the Janus kinase (JAK)/signal transducer and activator of transcription (STAT) signalling pathway and the extracellular signal-regulated kinase (ERK) pathway. This activation mediates the release of the senescence-associated secretory phenotype (SASP). On the one hand, HMGB1 binds to Toll-like receptor 4 (TLR4) and RAGE receptors on the surface of keratinocytes (KCs), which stimulates KCs to secrete CXC chemokine ligand 16 (CXCL16). On the other hand, HMGB1 binds to TLR4 and RAGE located on the surface of dendritic cells (DCs), which promotes the migration of DCs to lymph nodes and the activation of T cells. After activated T cells migrate from the lymph nodes into blood vessels, CXCL16 secreted by KCs recruits T cells to lesions and accelerates the progression of vitiligo disease

Automatic matches of the figure's words to Homo sapiens gene names (unchecked): TLR4, HMGB1, CD80, CD86, CXCL16, CXCR6
